Regulation of necroptotic cell death (part 1 of 2)

Organism: Homo sapiens
Source: Reactome R-HSA-5675482; GO: regulation of necroptotic process (GO:0060544)

A regulated balance between cell survival and cell death is essential for normal development and homeostasis of multicellular organisms. Defects in control of this balance may contribute to autoimmune disease, neurodegeneration, ischemia/reperfusion injury, non alcoholic steatohepatitis (NASH) and cancer.
Evidence (PubMed): 21737330, 18570872, 20218968, 29930286, 15701649, 18621737, 12110583

Part of: RIPK1-mediated regulated necrosis
Sub-pathways:
- CASP8 activity is inhibited

Steps, following the curated links (steps without a link are placed after those that make their inputs), 19 in all:

Step 1. PELI1 binds activated RIPK1:RIPK3
Inputs: PELI1 + p-S166-RIPK1:p-S199,227-RIPK3
Outputs: p-S-RIPK1:p-S199,227-RIPK3:PELI1
Takes place in: cytosol
Pellino E3 ubiquitin protein ligase 1 (PELI1) was identified as a binding partner of receptor-interacting protein kinase-3 (RIPK3) in proteome microarrays (Choi SW et al. 2018). Endogenous PELI1 was found to interact with RIPK3 and RIPK1 in the necrosome complex upon necroptotic stimuli treatment in both human colorectal adenocarcinoma cells (HT-29) and mouse embryonic fibroblasts (MEF). PELI1:RIPK3 interaction was further studied by iImmunoprecipitation combined with site-directed mutagenesis assays using necroptosis-resistant RIPK3-deficient human embryonic kidney 293T (HEK293T) and human cervical cancer-derived HeLa cells, which were transfected with the epitope-tagged RIPK3 and PELI1 proteins. PELI1 was found to bind RIPK3 through its forkhead-associated (FHA) domain. Phosphorylation of RIPK3 at T182 was necessary for PELI1 recruitment (Choi SW et al. 2018).
MEFs lacking PELI1 have increased RIPK3 and MLKL phosphorylation, and necroptosis in response to necroptotic stimuli. Lung tissues from PELI1 transgenic mice showed a decrease in basal MLKL phosphorylation indicating that upregulated PELI1 may function to preferentially remove activated RIPK3 and reduce MLKL phosphorylation in vivo. In addition, PELI1 reduced endogenous RIPK3 in human lung adenocarcinoma (H2009) and human B lymphoblastoid (Raji) cell lines; conversely, knockdown of PELI1 in HT-29 and RIPK3 (ectopic)-expressing HeLa cell lines led to increased RIPK3 protein without affecting RIPK3 mRNA expression. Proteasome inhibitors (MG132 and BTZ), but not by lysosome inhibitors, prevented PELI1-facilitated degradation of stably expressed RIPK3 in HeLa cells and endogenous RIPK3 in HT-29 cells. In keratinocytes from toxic epidermal necrolysis (TEN) patients, PELI1 expression is low and inversely correlated with RIP3 protein, suggesting that reduction in PELI1 leads to upregulated RIP3 expression, thus contributing to disease progression. Thus, PELI1 is thought to control RIPK3 protein destabilization via ubiquitylation-dependent proteasome-mediated degradation (Choi SW et al. 2018).
Where:
  p-S166-RIPK1:p-S199,227-RIPK3 = complex of p-S199,227-RIPK3, p-S166-RIPK1
  p-S199,227-RIPK3: with O-phospho-L-serine at 199, O-phospho-L-serine at 227
  p-S166-RIPK1: with O-phospho-L-serine at 166
  p-S-RIPK1:p-S199,227-RIPK3:PELI1 = complex of PELI1, p-S199,227-RIPK3, p-S166-RIPK1
Evidence (PubMed): 29883609
Next: step 2

Step 2. PELI1 ubiquitinates RIPK3 at K363
Inputs: p-S-RIPK1:p-S199,227-RIPK3:PELI1 + K48-polyubiquitin
Outputs: p-S-RIPK1:p-S199,227, K48pUb-363-RIPK3:PELI1
Takes place in: cytosol
Catalysed by: p-S-RIPK1:p-S199,227-RIPK3:PELI1, ubiquitin protein ligase activity (active unit: PELI1) (EC 2.3.2.-)
Receptor-interacting protein kinase-3 (RIP3 or RIPK3) interacts with pellino E3 ubiquitin protein ligase 1 (PELI1) through its forkhead-associated (FHA) domain to mediate K48-linked polyubiquitination of RIPK3 (Choi SW et al. 2018). Mass spectrometric analysis identified K363 of RIPK3 as the main target for PELI1-mediated ubiquitination. In vitro ubiquitination assay showed that PELI1 utilized the ubiquitin-conjugating enzyme UbcH5a to ubiquitinate RIPK3. Proteasome inhibitors (MG132 and BTZ), but not lysosome inhibitors, prevented PELI1-facilitated degradation of stably expressed RIPK3 in HeLa cells and endogenous RIPK3 in HT-29 cells, suggesting that PELI1 controls RIP3 protein destabilization via ubiquitylation-dependent proteasome-mediated degradation (Choi SW et al. 2018). Phosphorylation of RIPK3 at T182 was necessary for PELI1 recruitment and K48-linked polyubiquitination. PELI1-mediated RIPK3 degradation abolished the phosphorylation of mixed lineage kinase domain like pseudokinase (MLKL) and necroptotic cell death in human colorectal adenocarcinoma (HT29) cells, human neonatal epidermal keratinocytes (HEKn), and in lung tissues from PELI1 transgenic mice (Choi SW et al. 2018).
Where:
  p-S-RIPK1:p-S199,227, K48pUb-363-RIPK3:PELI1 = complex of PELI1, p-S166-RIPK1, p-S199,227, K48pUb-363-RIPK3
  p-S199,227, K48pUb-363-RIPK3: with O-phospho-L-serine at 199, O-phospho-L-serine at 227, ubiquitinylated lysine at 363
Evidence (PubMed): 29883609

Step 3. RIPK3 binds p-S9-PRKN
Inputs: p-S9-PRKN + Ub:UBE2L3 + RIPK3
Outputs: RIPK3:p-S9-PRKN:Ub:UBE2L3
Takes place in: cytosol
E3 ubiquitin-protein ligase parkin (PRKN, also known as PARK2), was shown to negatively regulate necroptosis in human and mouse cells through promoting polyubiquitination of receptor-interacting protein 3 (RIPK3) (Lee SB et al. 2019). Endogenous PRKN co-immunoprecipitated with RIPK3, but not RIPK1 or MLKL, in human colorectal adenocarcinoma HT29 cells in response to T/C/Z treatment (TNF-ɑ with cycloheximide and the caspase inhibitor zVAD (Z)) (Lee SB et al. 2019). Mutagenesis analysis revealed that the N-terminal domain of RIPK3 is required for its binding to PRKN. IBR and R2 domains of PRKN were sufficient for the RIPK3:PRKN interaction (Lee SB et al. 2019). AMP-activated protein kinase (AMPK), a sensor of low intracellular ATP levels, was found to phosphorylate PRKN in mouse embryonic fibroblasts (MEF). AMPK phosphorylated mouse PRKN at S9, a highly conserved residue among vertebrates. Further, AMPK suppressed necroptosis and inflammation-related tumorigenesis by regulating PRKN activity in azoxymethane (AOM)/dextran sodium sulfate (DSS) mouse model of inflammatory colorectal cancer (Lee SB et al. 2019). The data suggest that AMPK activates PRKN by phosphorylation, which in turn binds RIPK3 to promote RIPK3 polyubiquitination (Lee SB et al. 2019).
This Reactome events shows RIPK3 binding to PRKN. However, enrichment of human RIPK3 from HT29 cells via FLAG-immunoprecipitation for mass spectrometry did not detect PRKN as a RIPK3 interactor (Meng Y et al. 2022), indicating some context specific association that requires further elaboration for complete understanding.
Where:
  p-S9-PRKN: with O-phospho-L-serine at 9
  Ub:UBE2L3 = complex of Ub-C86-UBE2L3, ubiquitin
  Ub-C86-UBE2L3: with S-(glycyl)-L-cysteine (Cys-Gly) at 86
  ubiquitin = any of RPS27A(1-76), UBA52(1-76), UBB(1-76), UBB(77-152), UBB(153-228), UBC(1-76), UBC(77-152), UBC(153-228), UBC(229-304), UBC(305-380), UBC(381-456), UBC(457-532), UBC(533-608), UBC(609-684)
  RIPK3:p-S9-PRKN:Ub:UBE2L3 = complex of Ub:UBE2L3, p-S9-PRKN, RIPK3
Evidence (PubMed): 35739084, 31358971
Next: step 4

Step 4. PRKN polyubiquitinates RIPK3
Inputs: RIPK3:p-S9-PRKN:Ub:UBE2L3
Outputs: p-S9-PRKN + Ub-C86-UBE2L3 + K33polyUb-K197,302,364-RIPK3
Takes place in: cytosol
Catalysed by: RIPK3:p-S9-PRKN:Ub:UBE2L3, ubiquitin-protein transferase activity (active unit: p-S9-PRKN) (EC 6.3.2.19)
E3 ubiquitin-protein ligase parkin (PRKN, also known as PARK2), was shown to negatively regulate necroptosis in human and mouse cells through promoting K33-linked polyubiquitination of receptor-interacting protein 3 (RIPK3) (Lee SB et al. 2019). PRKN-catalyzed polyubiquitination of RIPK3 at K197, K302 or K364 decreased RIPK1:RIPK3-mediated necroptosis in human colorectal adenocarcinoma HT-29 cells in response to T/C/Z treatment (TNF-ɑ with cycloheximide and the caspase inhibitor zVAD (Z)) (Lee SB et al. 2019).
Where:
  K33polyUb-K197,302,364-RIPK3: with ubiquitinylated lysine at 197, ubiquitinylated lysine at 302, ubiquitinylated lysine at 364
Evidence (PubMed): 31358971

Step 5. RIPK3 binds STUB1
Inputs: RIPK3 + STUB1:STUB1
Outputs: RIPK3:CHIP
Takes place in: cytosol
Receptor-interacting serine/threonine protein kinase 3 (RIPK3) functions as a key regulator of necroptosis.The protein stability of RIPK3 is negatively regulated by the C-terminus of HSC70-interacting protein (CHIP, also known as STIP1 homology and U-Box containing protein 1, STUB1) (Seo J et al. 2016). STUB1, as an E3 ligase, mediates ubiquitylation of RIPK3 at Lys55 and Lys363 and targerts it to lysosomal degradation. Coimmunoprecipitation analysis using overexpressed proteins revealed interactions between STUB1 (CHIP) and RIPK1 in human embryonic kidney 293T (HEK293T) cells (Seo J et al. 2016). Interactions of endogenous STUB1 and RIPK1 proteins was detected in mouse fibroblast L929 cells. Direct interaction between recombinant proteins was confirmed by GST-pull-down assay (Seo J et al. 2016). Domain mapping revealed that the kinase domain of RIPK3 interacts with the tetratricopeptide repeat (TPR) region of STUB1 (Seo J et al. 2016). Treatment with geldanamycin (an inhibitor of HSP90) induced the degradation of RIPK3 in mouse fibroblasts L929 cells even under STUB1-depleted conditions, suggesting that HSP90 might not be involved in the STUB1-mediated degradation of RIPK3 (Seo J et al. 2016).
Where:
  STUB1:STUB1 = complex of 2 STUB1
  RIPK3:CHIP = complex of RIPK3, STUB1:STUB1
Evidence (PubMed): 26900751
Next: step 6

Step 6. STUB1 ubiquitinates RIPK3 at K55, K363
Inputs: RIPK3:CHIP + ubiquitin
Outputs: Ub-K55,363-RIPK3:CHIP
Takes place in: cytosol
Catalysed by: RIPK3:CHIP, ubiquitin-protein transferase activity (active unit: STUB1:STUB1) (EC 6.3.2.19)
STUB1 (CHIP) is a cochaperone E3 ligase containing three tandem repeats of tetratricopeptide (TPR) motifs and a C-terminal U-box domain separated by a charged coiled-coil region (Paul I & Ghosh MK 2014). STUB1 functions as a negative co-chaperone for the HSP90/HSP70 chaperone to regulate protein quality control by targeting unfolded or misfolded proteins for proteasomal degradation. STUB1 (CHIP) also targets many mature proteins for ubiquitination and degradation or degradation-independent regulation (Paul I & Ghosh MK 2014). Structural studies suggest that STUB1 functions as homodimer (Zhang M et al. 2005)
Receptor-interacting serine/threonine protein kinase 3 (RIPK3) functions as a key regulator of necroptosis. STUB1, as an E3 ligase, mediates ubiquitylation of RIPK3 at Lys55 and Lys363 and targets it to lysosomal degradation in human non-small cell lung carcinoma (H1299) cells (Seo J et al. 2016). Treatment with geldanamycin (an inhibitor of HSP90) induced the degradation of RIPK3 in mouse fibroblasts L929 cells even under STUB1-depleted conditions, suggesting that HSP90 might not be involved in the STUB1-mediated degradation of RIPK3 (Seo J et al. 2016). Further, RIP3 kinase activity was not required for its interaction with STUB1 in human embryonic kidney 293 (HEK293) cells, suggesting that STUB1-mediated regulation is independent of RIPK3 phosphorylation status (Choi SW et al. 2018). Moreover, Chip(-/-) mouse embryonic fibroblasts, CHIP-depleted L929 and human colorectal adenocarcinoma (HT-29) cells exhibited higher levels of RIPK3 expression, resulting in increased sensitivity to necroptosis induced by TNFα (Seo J et al. 2016). Supporting these findings, in vivo studies demonstrated that the inflammatory and lethal phenotypes of Chip−/− mice were rescued by crossing with Ripk3 knockout mice (Seo J et al. 2016). The ubiquitin E3 ligase function of STUB1 was also essential for the degradation of RIPK3 in mouse neuroblastoma N2a cell line. Ansiomycin, an inhibitor of protein synthesis, attenuated necroptosis by upregulating STUB1 in oxygen-glucose deprivation (OGD)-challenged N2a cells and primary cultured mouse hippocampal neurons (Tang MB et al. 2018). These data suggest that STUB1 (CHIP) can negatively regulate necroptosis by ubiquitylation-mediated degradation of RIPK3.
Where:
  Ub-K55,363-RIPK3:CHIP = complex of Ub-K55,363-RIPK3, STUB1:STUB1
  Ub-K55,363-RIPK3: with ubiquitinylated lysine at 363, ubiquitinylated lysine at 55
Evidence (PubMed): 26900751, 24868554, 29686306, 16307917, 29883609

Step 7. MLKL binds ITCH
Inputs: RIP1:RIP3:MLKL + ITCH + Ub:UBE2L3
Outputs: p-S-RIPK1:p-S-RIPK3:p-T,S-MLKL:ITCH:Ub:UBE2L3
Takes place in: cytosol
Exogenous stimuli provoke assembly of the receptor-interacting serine/threonine protein kinase RIPK1:RIPK3 oligomeric complex, termed the necrosome, which acts as a platform for recruiting and activating mixed lineage kinase domain-like protein (MLKL), the terminal effector pseudokinase in the necroptotic signaling pathway (reviewed by Murphy JM 2020). RIPK3-mediated phosphorylation is thought to initiate MLKL oligomerization, membrane translocation and membrane disruption (Sun L et al. 2012; Wang H et al. 2014; Petrie EJ et al. 2018; Samson AL et al. 2020). Studies in human cell lines suggest that upon induction of necroptosis MLKL shifts to the plasma membrane and membranous organelles such as mitochondria, lysosome, endosome and ER (Wang H et al. 2014). Its trafficking via a Golgi-microtubule-actin-dependent mechanism facilitates plasma membrane translocation, where membrane disruption causes death (Samson AL et al. 2020). However, MLKL also exerts non-necroptotic functions such as regulation of endosomal trafficking or MLKL-induced activation of the NLRP3 inflammasome (Yoon S et al. 2017; Shlomovitz I et al. 2020; Yoon S et al. 2022). Activation of MLKL triggers its K63-linked ubiquitination (Yoon S et al. 2022). Conjugation of K63-linked polyubiquitin (pUb) chains in the N-terminal HeLo domain of phosphorylated MLKL targets MLKL to endosomes where MLKL is involved in endosomal compartment trafficking and generation of intraluminal and extracellular vesicles (EV) (Yoon S et al. 2017; Shlomovitz I et al. 2020; Yoon S et al. 2022). Endosome-bound MLKL is excluded from the cell within EV (Yoon S et al. 2022). Mass spectroscopic and western blot assays found that HECT-type E3 ubiquitin-protein ligase Itchy homolog (ITCH) is released within EVs alongside MLKL from human epithelial HT-29 cells in response to combined treatment with the cytokine TNF, the inhibitor of apoptosis proteins (IAP) antagonist BV6, and the caspase inhibitor z-VAD-fmk (TBZ) (Yoon S et al. 2017; 2022). Further, ITCH co-immunoprecipitated with MLKL upon co-expression of tagged proteins in human embryonic kidney 293T (HEK293T) cells (Yoon S et al. 2022). ITCH also associated with MLKL in MLKL knocked-down HT-29 cells that inducibly expressed wild-type MLKL. Immunocytochemistry assay showed that MLKL colocalized with ITCH in both the early and the late endosomes in TBZ-treated HT-29 cells. Mutagenesis analysis using HEK293T cells revealed that ITCH binds the pseudokinase domain of MLKL. WW domain of ITCH facilitates this binding. ITCH was shown to catalyze K63-linked pUb of MLKL at K50 targeting it to the endosomal membrane (Yoon S et al. 2022).
Where:
  RIP1:RIP3:MLKL = complex of 4 p-T357,S358-MLKL, RIP1:RIP3 oligomer
  p-T357,S358-MLKL: with O-phospho-L-serine at 358, O-phospho-L-threonine at 357
  p-S-RIPK1:p-S-RIPK3:p-T,S-MLKL:ITCH:Ub:UBE2L3 = complex of RIP1:RIP3:MLKL, ITCH, Ub:UBE2L3
Evidence (PubMed): 32561730, 31712266, 22265413, 34750357, 28666573, 34999730, 24703947, 29930286
Follows, from another pathway: RIPK3 phosphorylates MLKL (in RIPK1-mediated regulated necrosis)
Next: step 8

Step 8. ITCH polyubiquitinates MLKL at K50
Inputs: p-S-RIPK1:p-S-RIPK3:p-T,S-MLKL:ITCH:Ub:UBE2L3
Outputs: ITCH + RIPK1:RIPK3:MLKL + Ub-C86-UBE2L3
Takes place in: cytosol
Catalysed by: p-S-RIPK1:p-S-RIPK3:p-T,S-MLKL:ITCH:Ub:UBE2L3, ubiquitin-protein transferase activity (active unit: Ub-C871-ITCH) (EC 6.3.2.19)
Under basal conditions, mixed lineage kinase domain-like protein (MLKL) and receptor-interacting serine/threonine-protein kinase 3 (RIPK3) are pre-associated in the cytoplasm (Meng Y et al. 2021). Upon induction of necroptosis the RIPK3:MLKL complex is recruited to the necrosome where RIPK3 phosphorylates and activates MLKL (Meng Y et al. 2021). Studies in human cell lines suggest that phosphorylated MLKL shifts to the plasma membrane and membranous organelles such as mitochondria, lysosome, endosome and ER (Wang H et al. 2014). Its trafficking via a Golgi-microtubule-actin-dependent mechanism facilitates plasma membrane translocation, where membrane disruption causes cell death (Samson AL et al. 2020). However, MLKL also exerts non-necroptotic functions such as regulation of endosomal trafficking or MLKL-induced activation of the NLRP3 inflammasome (Yoon S et al. 2017; Shlomovitz I et al. 2020; Yoon S et al. 2022). In addition, MLKL was shown to mediate myelin breakdown in diabetic neuropathy (Guo J et al. 2022). Activation of MLKL triggers its K63-linked ubiquitination (Yoon S et al. 2022). Conjugation of K63-linked polyubiquitin (pUb) chains in the N-terminal HeLo domain of phosphorylated MLKL targets MLKL to endosomes where MLKL is involved in endosomal compartment trafficking and generation of intraluminal and extracellular vesicles (EV) (Yoon S et al. 2017; Shlomovitz I et al. 2020; Yoon S et al. 2022). Endosome-bound MLKL is excluded from the cell within EV (Yoon S et al. 2022). Mass spectroscopic and western blot assays found that HECT-type E3 ubiquitin-protein ligase Itchy homolog (ITCH) is released within EVs alongside MLKL from human epithelial HT-29 cells in response to combined treatment with the cytokine TNF, the inhibitor of apoptosis proteins (IAP) antagonist BV6, and the caspase inhibitor z-VAD-fmk (TBZ) (Yoon S et al. 2017; 2022). Overexpression of ITCH also dramatically enhanced the association of MLKL with ESCRT proteins. Further, ITCH was shown to interact with MLKL to catalyze K63-linked pUb of MLKL at K50 targeting it to the endosomal membrane (Yoon S et al. 2022). Overexpression of ITCH in TBZ-treated HT-29 cells enhanced the ubiquitination of MLKL, but not of K50R MLKL and also enhanced the association of MLKL with ESCRT proteins (Yoon S et al. 2017; 2022). These data suggest that ITCH catalyzes K63-linked polyubiquitination of MLKL at K50 targeting it to the endosomal membrane, where MLKL is no longer involved in necroptosis but instead has a role in vesicle-mediated trafficking. Further, K63-linked polyUb-MLKL contributes to the host defense against pathogenic bacteria by targeting intracellular bacteria, such as Listeria monocytogenes, Yersinia enterocolitica and Escherichia coli, to endosomal-lysosome trafficking system (Yoon S et al. 2022).
This Reactome event shows ITCH-mediated K63-linked polyubiquitination of MLKL at K50.
Where:
  RIPK1:RIPK3:MLKL = complex of RIP1:RIP3 oligomer, K63PolyUb-K50,p-T357,S358-MLKL
  K63PolyUb-K50,p-T357,S358-MLKL: with O-phospho-L-serine at 358, O-phospho-L-threonine at 357, ubiquitinylated lysine at 50
Evidence (PubMed): 32561730, 35344427, 34750357, 28666573, 34999730, 24703947, 34811356

Step 9. Small molecule inhibitor binds RIPK1, RIPK3
Inputs: sorafenib, ponatinib + RIPK1:RIPK3
Outputs: RIPK1:RIPK3:sorafenib, ponatinib, pazopanib
Takes place in: cytosol
Several FDA-approved anticancer drugs, including sorafenib, pazopanib and ponatinib showed anti-necroptotic activity (Fauster A et al. 2015; Martens S et al. 2017; Fulda S 2018). Sorafenib was identified as an inhibitor of necroptosis using a high-content screening of FDA-approved drug libraries and small compounds (Martens S et al. 2017). Sorafenib has been demonstrated to block kinase activity of both receptor-interacting serine/threonine-protein kinase 1 (RIPK1) and RIPK3 by targeting their inactive states (Martens S et al. 2017). In pull-down experiments, biotinylated sorafenib has been found to directly interact with RIPK1, RIPK3 and MLKL (Martens S et al. 2017). Consequently, sorafenib rescued murine as well as human cell lines from TNFα-stimulated necroptosis (Martens S et al. 2017). Also, sorafenib can protect apoptosis-resistant acute myeloid leukemia (AML) cells from second mitochondria-derived activator of caspases (SMAC) mimetic-induced necroptosis, including primary, patient-derived AML blasts (Feldmann F et al. 2017). Importantly, sorafenib has been shown to provide protection in two in vivo models of necroptosis, that is in renal ischemia-reperfusion injury and in TNF-induced systemic inflammatory response syndrome (Martens S et al. 2017). Sorafenib was unable to inhibit necroptosis in mouse dermal fibroblasts (MDFs) (Hildebrand JM et al. 2014). In addition to sorafenib, a cellular screen with FDA-approved drugs identified pazopanib and ponatinib as necroptosis inhibitors that suppressed necroptosis in human cells at submicromolar EC50 concentrations (Fauster A et al. 2015). Both drugs inhibited necroptotic signaling triggered by various cell death receptors, whereas they did not interfere with apoptosis. Ponatinib and pazopanib abrogated phosphorylation of MLKL upon TNF-α-induced necroptosis in human adenocarcinoma HT-29 cells, suggesting that both agents target a component upstream of MLKL (Fauster A et al. 2015). RIPK1 has been identified as the main functional target of pazopanib, while ponatinib directly targeted both RIPK1 and RIPK3 (Fauster A et al. 2015; Najjar M et al. 2015).
Where:
  sorafenib, ponatinib = any of AP24534, sorafenib, GW 78603
  AP24534 = ponatinib [Guide to Pharmacology:5890]
  sorafenib = sorafenib [Guide to Pharmacology:5711]
  GW 78603 = pazopanib [Guide to Pharmacology:5698]
  RIPK1:RIPK3 = complex of RIPK3, RIPK1
  RIPK1:RIPK3:sorafenib, ponatinib, pazopanib = complex of sorafenib, ponatinib, RIPK1:RIPK3
Evidence (PubMed): 28661484, 25801024, 25996294, 28978109, 29464983, 25288762

Step 10. O-GlcNAcylation of RIPK3 (TLR4 signaling)
Inputs: UDP-GlcNAc + RIPK3
Outputs: OGlcNAc-T467-RIPK3 + UDP
Takes place in: cytosol
Catalysed by: OGT, protein O-acetylglucosaminyltransferase activity (EC 2.4.1.255)
Receptor-interacting serine/threonine-protein kinase 3 (RIPK3) plays an integral role in mediating a pro-inflammatory form of cell death, termed necroptosis. RIPK3-dependent signaling is tightly regulated by post-translational modifications, including proteolysis, phosphorylation and ubiquitylation. O-linked β-N-acetylglucosamine (O-GlcNAc) transferase (OGT), a key enzyme for protein O-GlcNAcylation, was found to limit RIPK3 kinase-mediated inflammation and necroptosis in lipopolysaccharide (LPS)-stimulated mouse bone marrow-derived macrophages (BMM) and human monocyte-like THP-1 cells (Li X et al. 2019). Genetic deletion of Ogt in myeloid cells markedly exacerbated cytokine storm and host mortality in experimental sepsis in mice (Li X et al. 2019). Further, impaired O-GlcNAc signaling in patients with liver cirrhosis and in mice with ethanol-induced liver injury exhibited a significant increase in the level of phosphorylated mixed lineage kinase domain-like (MLKL) (Zhang B et al. 2019). OGT utilizes uridine diphosphate (UDP)-GlcNAc to catalyze O-linked attachment of a single GlcNAc to serine or threonine residues in target proteins. Co-immunoprecipitation assay showed that RIPK3 directly interacts with OGT in human embryonic kidney 293T (HEK293T) cells that were transfected with the tagged RIPK3 and OGT proteins (Li X et al. 2019; Zhang B et al. 2019). Further, both RIPK3 O-GlcNAcylation and the association between RIPK3 and OGT increased upon LPS stimulation in mouse BMM cells, despite attenuated total protein O-GlcNAcylation, which suggests that OGT actively and specifically promotes RIPK3 O-GlcNAcylation in response to LPS. In addition, upon LPS challenge, Ogt-deficient BMMs produced significantly higher amounts of inflammatory mediators. Similarly, OGT-deficient human THP-1 cells increased cytokine production in response to TLR2 (Pam3Cys), TLR4 (LPS) or TLR9 (CpG) agonists, suggesting that OGT negatively regulates cytokine production both in mouse and human cells (Li X et al. 2019). Thiamet-G (TMG), that increased intracellular O-GlcNAc levels, effectively shortened the half-life of RIPK3 in human non-small cell lung carcinoma cell line derived from the lymph node (H1299) as compared with the vehicle control suggesting that O-GlcNAcylation of RIPK3 decreases its protein stability (Zhang B et al. 2019). Truncations of human RIPK3 in conjunction with mass spectrometry and subsequent site-directed mutagenesis pinpointed the site of O-GlcNAcylation as residue T467 within the RIP homotypic interaction motif (RHIM) domain of RIPK3 (Li X et al. 2019). Examination of a RIPK3 T467A mutant, which is resistant to O-GlcNAc modification, confirmed that this modification repressed LPS-induced RIPK3-mediated phosphorylation events, cytokine production, and necroptotic cell death in THP-1 and RIPK3-expressing HEK293T cells (Li X et al. 2019). It should be noted that T467 on human RIPK3 is only partially conserved among mammalian species, suggesting a possibility that additional functional O-GlcNAcylation site(s) could exist in other species (Li X et al. 2019). Further, the O-GlcNAcylation of RIPK3 diminished RIPK1:RIPK3 and RIPK3:RIPK3 RHIM interactions and downstream RIPK3 kinase activation in RIPK3-expressing HEK293T cells. These findings are supported by structural modeling showing that O-GlcNAc modification lies in close proximity to the conserved RHIM VQVG motif and likely perturbs RHIM-mediated protein interaction through steric hinderance. Collectively these data show that OGT targets residue T467 of RIPK3 for O-GlcNAcylation to prevent RIPK3 activation in human cells. These findings demonstrate an immuno-metabolic crosstalk linking the hexosamine biosynthesis pathway (HBP)-associated O-GlcNAc signaling and innate immune cell activation (Li X et al. 2019; Zhang B et al. 2019).
Where:
  UDP-GlcNAc = UDP-N-acetyl-alpha-D-glucosamine(2-)
  OGlcNAc-T467-RIPK3: with O-(N-acetylamino)glucosyl-L-threonine at 467
Evidence (PubMed): 31672932, 30770249

Step 11. RIPK3 binds HSP90:CDC37
Inputs: HSP90 + CDC37 homodimer + RIPK3
Outputs: RIPK3:HSP90:CDC37
Takes place in: cytosol
Receptor-interacting serine/threonine protein kinase 3 (RIPK3 or RIP3) activation following the induction of necroptosis in human HT-29 colorectal adenocarcinoma cells requires the activity of a heat-shock protein 90 (HSP90) and cell division cycle 37 (CDC37) cochaperone complex (Li D et al. 2015). This complex physically associates with RIPK3. Chemical inhibitors of HSP90 efficiently block necroptosis by preventing RIP3 activation in HT-29. Cells with knocked down CDC37 were unable to respond to necroptosis stimuli (Li D et al. 2015). Further, geldanamycin, an inhibitor of HSP90, and siRNA/shRNA of HSP90α, protected cultured neurons from oxygen-glucose deprivation induced necroptosis by decreasing RIP3 expression (Wang Z et al. 2018). Geldanamycin was reported to nhibit programmed necrosis by suppressing RIPK3 protein expression (Cho YS et al. 2009).Moreover, the HSP90:CDC37 complex was found to interact and regulate the stability of mixed lineage kinase domain-like (MLKL), the downstream effector of the necroptotic signalling pathway (Bigenzahn JW et al. 2016; Jacobsen AV et al. 2016; Zhao XM et al. 2016).
Where:
  HSP90 = complex of 2 HSP90AA1(2-732)
  CDC37 homodimer = complex of 2 CDC37
  RIPK3:HSP90:CDC37 = complex of HSP90, CDC37 homodimer, RIPK3
Evidence (PubMed): 19524513, 26866270, 26775703, 26933192, 25852146, 29334122

Step 12. RIPK1 is cleaved by CASP8
Inputs: TRADD:TRAF2:RIPK1:FADD
Outputs: TRAF2:TRADD:RIPK1(325-671):FADD + RIPK1(1-324)
Takes place in: cytosol
Catalysed by: active caspase-8, cysteine-type endopeptidase activity (active unit: Caspase-8 dimer) (EC 3.4.22.-)
Receptor-interacting serine/threonine-protein kinase 1 (RIPK1) can be a part of cell death and survival signaling complexes. Whether RIPK1 functions in apoptosis, necroptosis or NFκB signaling is dependent on autocrine/paracrine signals, on the cellular context and tightly regulated by posttranslational modifications of RIP1 itself. The pro-survival function of RIPK1 is achieved by polyubiquitination which is required for recruitment of signaling molecules/complexes such as the IKK complex and the TAB2:TAK1 complex to mediate activation of NFκB signaling (Ea CK et al. 2006). CYLD-mediated deubiquitination of RIPK1 switches its pro-survival function to caspase-mediated pro-apoptotic signaling (Fujikura D et al. 2012; Moquin DM et al. 2013). Caspase-8 (CASP8) in human and rodent cells facilitates the cleavage of kinases RIPK1 and RIPK3 and prevents RIPK1/RIPK3-dependent necroptosis (Lin Y et al. 1999; Hopkins-Donaldson S et al. 2000; Newton K et al. 2019; Zhang X et al. 2019; Lalaoui N et al. 2020). CASP8-mediated cleavage of human RIPK1 after D324 (D325 in mice) separates the amino-terminal kinase domain from the carboxy-terminal part of the molecule preventing RIPK1 kinase activation through dimerization via the carboxy-terminal death domain and leads to the dissociation of the complex TRADD:TRAF2:RIP1:FADD:CASP8 (Lin Y et al. 1999; Meng H et al. 2018). The lack of CASP8 proteolytic activity in the presence of viral (e.g. CrmA and vICA) or pharmacological caspase inhibitors results in necroptosis induction via RIPK1 and RIPK3 (Tewari M & Dixit VM 1995; Fliss PM & Brune W 2012; Hopkins-Donaldson S et al. 2000). Cellular FLICE-like inhibitory protein (cFLIP), which is an NF-κB target gene, form heterodimer with procaspase-8 and inhibits activation of CASP8 within the the TRADD:TRAF2:RIP1:FADD:CASP8:FLIP complex (Yu JW et al. 2009; Pop C et al. 2011). The presence of cFLIP (long form) limits CASP8 to cleave CASP3/7 but allow cleavage of RIPK1 to cause the dissociation of the TRADD:TRAF2:RIP1:FADD:CASP8, thereby inhibiting both apoptosis and necroptosis (Boatright KM et al. 2004; Yu JW et al. 2009; Pop C et al. 2011; Feoktistova M et al. 2011). Mice that lack CASP8 or knock-in mice that express catalytically inactive CASP8 (C362A) die in a RIPK3- and MLKL-dependent manner during embryogenesis (Kaiser WJ et al. 2011; Newton K et al. 2019). Studies using mice that express RIPK1(D325A), in which the CASP8 cleavage site Asp325 had been mutated, further confirmed that cleavage of RIPK1 by CASP8 is a mechanism for dismantling death-inducing complexes for limiting aberrant cell death in response to stimuli (Newton K et al. 2019; Lalaoui N et al. 2020). Disrupted cleavage of RIPK1 variants with mutations at D324 by CASP8 in humans leads to an autoinflammatory response by promoting the activation of RIPK1 (Tao P et al. 2020; Lalaoui N et al. 2020).
Where:
  TRADD:TRAF2:RIPK1:FADD = complex of TRAF2:TRADD:RIPK1, 2 FADD
  TRAF2:TRADD:RIPK1 = complex of 3 TRAF2, RIPK1, 3 TRADD
  TRAF2:TRADD:RIPK1(325-671):FADD = complex of 3 TRAF2, RIPK1(325-671), 3 TRADD, 2 FADD
  active caspase-8 = complex of 2 Caspase-8 dimer
  Caspase-8 dimer = complex of CASP8(385-479), CASP8(217-374)
Evidence (PubMed): 31511692, 24098568, 29440439, 30867408, 22297296, 16603398, 23202447, 7531702, 10521396, 21368762, 21235526, 31827280, 19416807, 10969767, 31827281
Follows, from another pathway: Caspase-8 processing in the DISC (in Ligand-dependent caspase activation); TRADD:TRAF2:RIP1 binds FADD (in TNFR1-induced proapoptotic signaling)

Step 13. RIPK3 is cleaved by CASP8
Inputs: RIPK3
Outputs: RIPK3(329-518) + RIPK3(1-328)
Takes place in: cytosol
Catalysed by: active caspase-8, cysteine-type endopeptidase activity (active unit: Caspase-8 dimer) (EC 3.4.22.-)
Caspase-8 (CASP8) in human and rodent cells facilitates the cleavage of receptor-interacting protein kinases RIPK1 and RIPK3 and prevents RIPK1/RIPK3-dependent regulated necrosis (Lin Y et al. 1999; Hopkins-Donaldson S et al. 2000). These cleavage sites are identified to be Asp324 in RIPK1 and Asp328 in RIPK3 in humans (Lin Y et al. 1999; Feng S et al. 2007). The lack of CASP8 proteolytic activity in the presence of viral (e.g. CrmA and vICA) or pharmacological caspase inhibitors results in necroptosis induction via RIPK1 and RIPK3 (Tewari M & Dixit VM 1995; Fliss PM & Brune W 2012; Hopkins-Donaldson S et al. 2000).
Evidence (PubMed): 7531702, 23202447, 17644308, 10969767, 10521396
Follows, from another pathway: Caspase-8 processing in the DISC (in Ligand-dependent caspase activation)

Step 14. MLKL binds HSP90:CDC37
Inputs: HSP90 + CDC37 homodimer + MLKL
Outputs: MLKL:HSP90:CDC37
Takes place in: cytosol
The pseudokinase mixed lineage kinase domain-like (MLKL), is the terminal known obligatory effector in the necroptosis pathway, and is activated following phosphorylation by receptor interacting protein kinase-3 (RIPK3). Activated MLKL translocates to membranes, leading to membrane destabilisation and subsequent cell death. Heat‑shock protein 90 (HSP90) and cell division cycle 37 (CDC37) cochaperone complex contributes to activation of MLKL (Jacobsen AV et al. 2016; Zhao XM et al. 2016; Bigenzahn JW et al. 2016). It remains unclear whether HSP90 influences MLKL folding, oligomerization, or membrane translocation, though it is plausible that HSP90 affects all of these activation steps (Murphy JM 2020).
Where:
  MLKL:HSP90:CDC37 = complex of HSP90, CDC37 homodimer, MLKL
Evidence (PubMed): 26866270, 31712266, 26775703, 26933192

Step 15. MLKL binds FLOT1, FLOT2
Inputs: RIP1:RIP3:MLKL oligomer [cytosol] + FLOT1:FLOT2 [plasma membrane]
Outputs: RIP1:RIP3:MLKL oligomer:FLOT1:FLOT2 [plasma membrane]
Upon regulated necrosis, receptor interacting protein kinase 3 (RIPK3) phosphorylates the mixed lineage kinase domain-like (MLKL) protein at Thr357 and Ser358 located in the activation loop of its pseudokinase domain. The RIPK3-mediated phosphorylation relieves the inhibitory effect of the pseudokinase domain of MLKL, thus allowing the activated MLKL to oligomerize and translocate from the cytosol to cell membranes to cause membrane disintegration. The flotillin-mediated endocytosis was found to antagonize MLKL-mediated plasma membrane alteration to sustain survival of the cell (Fan W et al. 2019). Protein cross-linking followed by affinity purification assays detected the lipid raft-associated proteins flotillin-1 (FLOT1) and flotillin-2 (FLOT2) in membrane-localized MLKL immunoprecipitates isolated from human colon cancer HT-29 cells expressing MLKL fused with a 3xFlag-HA (in which MLKL fused with a 3xFlag-HA (hemagglutinin) tagged to its C terminus was expressed while endogenous MLKL was knocked down (Fan W et al. 2019). Mass spectrometry and immunoblotting assay identified showed that MLKL was associated with FLOT1 and FLOT2 within extracellular vesicles (EVs) released from caspase inhibitor z-VAD-fmk-treated HT-29 cells, suggesting that RIPK3 activation triggered MLKL association with flotillins (Yoon S et al. 2017). Phosphorylated MLKL was eventually directed to lysosomes in HT-29 cells immunolabeled with phospho-MLKL and LAMP1 (lysosome-associated membrane protein 1) antibodies (Fan W et al. 2019). Bafilomycin A1 prevented the degradation of phosphorylated MLKL only in parental HT-29 cells but not in cells lacking either flotillin suggesting that flotillins mediated the relocalization of phospho-MLKL from cell membranes to lysosomes (Fan W et al. 2019). However, the other study reported that phosphorylated MLKL did not colocalize to a significant extent with LAMP-2-containing lysosomes, and inhibiting lysosomal degradation during the effector phase of necroptosis did not significantly alter the extent of necroptotic cell death (Samson AL et al. 2020). Binding between the N-terminal helix bundle of phospho-MLKL and a C-terminal region of flotillin-1 was required for flotillin-mediated endocytosis of phosphorylated MLKL (Fan W et al. 2019). In addition, mice with a double knockout of Flot1 and Flot2 showed accelerated death upon injection with TNFα plus z-VAD-fmk to induce systemic inflammatory response syndrome (SIRS). Moreover, all flotillin-null mice survived TNFα/z-VAD-fmk-induced SIRS when coinjected with the RIPK1 inhibitor RIPA-56, confirming that the accelerated death in flotillin-null mice resulted from enhanced necroptosis (Fan W et al. 2019). Thus, phosphorylated MLKL is removed from membranes through FLOT1, 2-mediated endocytosis followed by lysosomal degradation (Fan W et al. 2019).
Where:
  RIP1:RIP3:MLKL oligomer = complex of RIP1:RIP3 oligomer, p-T357,S358-MLKL oligomer
  FLOT1:FLOT2 = complex of FLOT1, FLOT2
  RIP1:RIP3:MLKL oligomer:FLOT1:FLOT2 = complex of RIP1:RIP3:MLKL oligomer, FLOT1:FLOT2
Evidence (PubMed): 32561730, 31138766, 28666573

Step 16. MLKL binds PDCD6IP and SDCBP
Inputs: RIP1:RIP3:MLKL oligomer + PDCD6IP + SDCBP
Outputs: RIP1:RIP3:MLKL oligomer:PDCD6IP:SDCBP
Takes place in: cytosol
Upon necroptosis, receptor-interacting serine/threonine protein kinase 3 (RIPK3) phosphorylates the mixed lineage kinase domain-like (MLKL) protein at Thr357 and Ser358 located in the activation loop of pseudokinase domain. The RIPK3-mediated phosphorylation relieves the inhibitory effect of the pseudokinase domain of MLKL, thus allowing the activated MLKL to oligomerize and translocate from the cytosol to cell membranes to cause membrane disintegration. Various studies showed that the endosomal sorting complexes required for transport (ESCRT) pathway can remove phosphorylated MLKL-containing membrane vesicles from cells undergoing necroptosis, thereby attenuating the cell death process (Gong YN et al. 2017; Yoon S et al. 2017; Fan W et al. 2019). The ESCRT-associated proteins, programmed cell death 6-interacting protein (PDCD6IP or ALG-2-interacting protein X, ALIX) and syntenin-1 (SDCBP), were found to mediate exocytosis of MLKL antagonizing MLKL-mediated plasma membrane alteration (Fan W et al. 2019). Protein cross-linking followed by affinity purification assays detected PDCD6IP and SDCBP in immunoprecipitates of membrane-localized MLKL isolated from human HT-29 colon cancer cells expressing a 3xFlag-HA (hemagglutinin)-tagged MLKL (Fan W et al. 2019). Knockdown of either PDCD6IP or SDCBP reduced the levels of phospho-MLKL in the exosome fractions collected from the culture medium of caspase inhibitor z-VAD-fmk-treated HT-29 cells, suggesting that phosphorylated MLKL was eventually removed from membranes through PDCD6IP:SDCBP-mediated exocytosis. Mass spectrometry and immunoblotting showed that MLKL was associated with some components of ESCRT system within extracellular vesicles (EVs) released from caspase inhibitor z-VAD-fmk-treated HT-29 cells (Yoon S et al. 2017). Further, PDCD6IP was shown to bind tumor susceptibility gene 101 (TSG101 also known as VPS23, vacuolar protein sorting 23), the ESCRT-I subunit protein (von Schwedler UK et al. 2003; Okumura M et al. 2009). Knockdown of TSG101 prevented the exocytosis of phosphorylated MLKL in HT-29 cells, further confirming that mediated exocytosis of phospho-MLKL depends on the ESCRT pathway (Fan W et al. 2019).
SDCBP (syntenin-1) interacts directly with PDCD6IP (ALIX) through three LYPX(n)L motifs located in its N-terminus and with the conserved cytoplasmic domains of the syndecans, via its PDZ domains (Baietti MF et al. 2012). Syndecans are a family of proteins that by virtue of their extracellular heparan sulfate chains interact with a plethora of signaling and adhesion molecules (Sarrazin S et al. 2011). Since PDCD6IP binds several ESCRT proteins, PDCD6IP:SDCBP adapts syndecans and syndecan cargo to the ESCRT budding machinery, playing a role in membrane budding and scission at the endosome and generating intraluminal vesicles (ILVs) that are released as exosomes when multivesicular endosomes fuse with the plasma membrane (Baietti MF et al. 2012 ). Exocytosis was proposed to counteract the effector phase of necroptosis via ESCRT-, PDCD6IP:SDCBP- or RAB27A/B-mediated expulsion of MLKL-containing bubbles to diminish the MLKL residing at the plasma membrane (Gong YN et al. 2017; Yoon S et al. 2017; Fan W et al. 2019). However, the other study suggests that membrane bubbling during necroptosis is an incredibly dynamic and heterogenous phenomenon with protrusions variously extending, retracting and shedding in a fashion seemingly independent of the primary sites of MLKL accumulation and membrane damage (Samson AL et al. 2020).
Where:
  RIP1:RIP3:MLKL oligomer:PDCD6IP:SDCBP = complex of RIP1:RIP3:MLKL oligomer, PDCD6IP, SDCBP
Evidence (PubMed): 21690215, 14505570, 32561730, 31138766, 28666573, 19520058, 28388412, 22660413

Step 17. BIRC2/3 (cIAP1/2) is autoubiquitinated
Inputs: BIRC2,3,4 + K48-polyubiquitin
Outputs: K48pUb- BIRC2,3,4
Takes place in: cytosol
Catalysed by: BIRC2,3,4, ubiquitin-protein transferase activity (EC 6.3.2.19)
Cellular inhibitor of apoptosis proteins (BIRC2, BIRC3 also known as cIAP1 and cIAP2) are E3 ubiquitin ligases that contribute to the cell survival by conjugating ubiquitin chains to components of cell death-activating platforms (such as ripoptosome, TNFR1- or toll like receptor 3 signaling complexes). BIRC2 or 3 can generate K11, K48- or K63-linked polyubiquitin chains depending on the cell content (Varfolomeev E et al, 2008; Bertrand MJM et al, 2008; Dynek JN et al. 2010). For instance, BIRC2/3-mediated K63-linked ubiquitination of RIPK1 enables activation of pro-survival NFkB signaling events downstream of TNFR1 complex, while cell level of free active RIPK1 can be controlled by targeting RIPK1 for proteasomal degradation via BIRC2/3-mediated K48-linked polyubiquitination (Varfolomeev E et al, 2008; Bertrand MJM et al. 2008; Tenev T et al. 2011; Darding M & Meier P 2012). Such BIRC2/3-mediated events prevent the formation of cell death signaling platforms. Following genotoxic stress, cytokine signaling-induced depletion of BIRCs, or Smac mimetics treatment, BIRC2, BIRC3, and XIAP levels rapidly decline and/or are inactivated (Bertrand MJM et al. 2008; Tenev T et al. 2011; Feoktistova M et al. 2011). BIRC2/3 antagonist are thought to induce self-mediated K48-linked ubiquitination followed by a proteasomal degradation. This allows accumulation of RIPK1 and formation of ripoptosome or other RIPK1-dependent death signaling platforms. In the absence of BIRCs the balance between caspase-dependent apoptosis and RIP-dependent necroptosis was found to depend on the levels of caspase-8, CFLAR (cFLIPL) and also FLIP(S) (Feoktistova M et al. 2011). CFLAR prevented apoptosis and necroptosis, whereas FLIPS inhibited apoptosis but promoted necroptosis (Feoktistova M et al. 2011; Dillon CP et al. 2012; Oberst A et al. 2001).
Where:
  BIRC2,3,4 = any of BIRC2, BIRC3, XIAP
  K48pUb- BIRC2,3,4 = any of K48pUb-BIRC2, K48pUb-BIRC3, K48pUb-XIAP
  K48pUb-BIRC2: with ubiquitinylated lysine
  K48pUb-BIRC3: with ubiquitinylated lysine
  K48pUb-XIAP: with ubiquitinylated lysine
Evidence (PubMed): 21113135, 16282325, 21737330, 21737329, 18570872, 21368763, 15972663, 22675671, 22095281, 18621737